A biochemical reaction

## Equation
ATP + Taurocyamine <=> ADP + N-Phosphotaurocyamine

## Compounds
* ATP (C00002, C10H16N5O13P3)
* ADP (C00008, C10H15N5O10P2)
* Taurocyamine (C01959, C3H9N3O3S)
* N-Phosphotaurocyamine (C03149, C3H10N3O6PS)

## Substrate-product pairs
* ATP / ADP (RC00002)
* Taurocyamine / N-Phosphotaurocyamine (RC00203)

## Pathways
* Taurine and hypotaurine metabolism (map00430)

The reaction described above: ATP:taurocyamine N-phosphotransferase
KEGG reaction R03785

## Enzymes
* taurocyamine kinase (EC 2.7.3.4)

## Cross-references
* RHEA: 22519
